Reaction: Unknown (MNXM1104963) + NADPH (MNXM738702) = 4-hydroperoxycyclophosphamide (MNXM37466) + NADP(+) (MNXM5) + H2O (WATER)
Not balanced or not checked.
Compounds:
- Unknown (MNXM1104963; sabiorkM:7)
- NADPH (MNXM738702; chebi:57783), C21H26N7O17P3, charge -4, SMILES NC(=O)C1=CN([C@@H]2O[C@H](COP(=O)([O-])OP(=O)([O-])OC[C@H]3O[C@@H](N4C=NC5=C4N=CN=C5N)[C@H](OP(=O)([O-])[O-])[C@@H]3O)[C@@H](O)[C@H]2O)C=CC1
- 4-hydroperoxycyclophosphamide (MNXM37466; chebi:196991), C7H15Cl2N2O4P, charge 0, SMILES O=P1(N(CCCl)CCCl)NC(OO)CCO1
- NADP(+) (MNXM5; chebi:58349), C21H25N7O17P3, charge -3, SMILES NC(=O)C1=CC=C[N+]([C@@H]2O[C@H](COP(=O)([O-])OP(=O)([O-])OC[C@H]3O[C@@H](N4C=NC5=C4N=CN=C5N)[C@H](OP(=O)([O-])[O-])[C@@H]3O)[C@@H](O)[C@H]2O)=C1
- H2O (WATER; mnx:WATER), H2O, charge 0, SMILES [H]O[H]

The same reaction in each source database:
- SABIO-RK: H2O + NADP+ + 4-Hydroperoxycyclophosphamide = Unknown + H+ + NADPH

Names: aldehyde dehydrogenase (NADP(+))
EC numbers: 1.2.1.4 (aldehyde dehydrogenase (NADP(+)))
Source identifiers: SABIO-RK 13058
MetaNetX MNXR131713
